A KEGG ortholog group

Reactions catalysed
  (11R)-Methyl carlactonoate + 2-Oxoglutarate + Oxygen <=> (11R)-Hydroxymethyl carlactonoate + Succinate + CO2 (R13562)

Pathways
  Carotenoid biosynthesis (map00906)
  Biosynthesis of secondary metabolites (map01110)

The ortholog described above: methylcarlactonoate oxidoreductase
KEGG ortholog K28536
Symbol: LBO1
EC: 1.14.11.-

Genes in model organisms
  Arabidopsis thaliana (thale cress): LBO1
  Oryza sativa japonica (Japanese rice): 4326792
